Organism: Proteus mirabilis (strain HI4320)

Member: UDP-N-acetyl-D-mannosaminuronic acid transferase, gene wecG (PMI3327), UniProt B4F1W8, EC 2.4.1.180
  UDP-N-acetyl-alpha-D-mannosaminouronate + N-acetyl-alpha-D-glucosaminyl-di-trans,octa-cis-undecaprenyl diphosphate = beta-D-ManNAcA-(1->4)-alpha-D-GlcNAc-di-trans,octa-cis-undecaprenyl diphosphate + UDP + H(+) [RHEA:28366]
  Evidence for the pathway: by sequence model

Pathway: enterobacterial common antigen biosynthesis (bacterial outer membrane biogenesis) in Proteus mirabilis (strain HI4320).
